Data on one enzyme class from the literature (BRENDA)
Reaction: propane + NADH + H+ + O2 = propan-2-ol + NAD+ + H2O
Function in Rhodococcus jostii: physiological function (deletion mutagenesis of prmA, the gene encoding the large hydroxylase component of propane monooxygenase, abolishes both growth on propane and removal of N-nitrosodimethylamine from growth medium) [Sharp 2007]
Expression in Rhodococcus jostii: up-regulated (growth on propane elicits the upregulation of gene clusters associated with the oxidation of propane and the oxidation of substituted benzenes) [Sharp 2007]
Application in Rhodococcus jostii: degradation (Rhodococcus sp. strain RHA1 can constitutively degrade N-nitrosodimethylamine. Activity toward this water contaminant is enhanced by approximately 500fold after growth on propane. Growth on propane elicits the upregulation of gene clusters associated with the oxidation of propane and the oxidation of substituted benzenes) [Sharp 2007]
Metals and ions in Gordonia sp.: Iron (enzyme is a dinuclear-iron-containing multicomponent monooxygenase) [Kotani 2003]
Function in Gordonia sp.: physiological function (disruption of the gene encoding subunit PrmB leads to loss of the ability to grow on propane) [Kotani 2003]
Expression in Gordonia sp.: up-regulated (polycistronic transcription of the prm genes is induced during its growth on propane) [Kotani 2003]
Substrates and products in Pseudonocardia sp. TY-7: propane + NADPH + H+ + O2 -> propan-2-ol + NADP+ + H2O [Kotani 2006]
Function in Pseudonocardia sp. TY-7: physiological function (propane is oxidized to 1-propanol and 2-propanol through both terminal and subterminal oxidations in Pseudonocardia sp. TY-7) [Kotani 2006]
Expression in Pseudonocardia sp. TY-7: up-regulated (expression of prm gene clusters is induced by gaseous n-alkanes (C2-C4) except methane) [Kotani 2006]

Enzyme: EC 1.14.13.227: propane 2-monooxygenase.
Class: Oxidoreductases > Acting on paired donors, with incorporation or reduction of molecular oxygen > With NADH or NADPH as one donor, and incorporation of one atom of oxygen into the other donor
Synonyms: Prm1ABCD, PrmA, prmABCD, RHA1_ro00441
MetaCyc pathways: propane degradation I; propane degradation II
Protein in Rhodococcus jostii: prmA (Q0SJK9) (large subunit PrmA) [Sharp 2007]
Names used in Rhodococcus jostii: PrmA [Sharp 2007]; RHA1_ro00441 [Sharp 2007]
Protein in Gordonia sp.: prmA (Q768T5), prmB (Q768T4), prmC (Q768T3), prmD (Q768T2) (Q768T5 i.e. subunit PrmA, Q768T4 i.e. subunit PrmB, Q768T3 i.e. subunit PrmC, Q768T2 i.e. subunit PrmD) [Kotani 2003]
Names used in Gordonia sp.: prmABCD [Kotani 2003]
Protein in Pseudonocardia sp. TY-7: prm2A (Q08KD8), prm2B (Q08KD7), prm2C (Q08KD6), prm2D (Q08KD5), prm1A (Q08KE2), prm1B (Q08KE1), prm1C (Q08KE0), prm1D (Q08KD9) (prm2A (Q08KD8), prm2B (Q08KD7), prm2C (Q08KD6), prm2D (Q08KD5): Q08KD8 i.e. subunit Prm1A, Q08KD7 i.e. subunit Prm1B, Q08KD6 i.e. subunit Prm1C, Q08KD5 i.e. subunit Prm1D, respectively; prm1A (Q08KE2), prm1B (Q08KE1), prm1C (Q08KE0), prm1D (Q08KD9): Q08KE2 i.e. subunit Prm1A, Q08KE1 i.e. subunit Prm1B, Q08KD0 i.e. subunit Prm1C, Q08KE9 i.e. subunit Prm1D, respectively) [Kotani 2006]
Names used in Pseudonocardia sp. TY-7: Prm1ABCD [Kotani 2006]

References:
[Sharp 2007] Sharp, J.; Sales, C.; LeBlanc, J.; Liu, J.; Wood, T.; Eltis, L.; Mohn, W.; Alvarez-Cohen, L. An inducible propane monooxygenase is responsible for N-nitrosodimethylamine degradation by Rhodococcus sp. strain RHA1 (2007), Appl. Environ. Microbiol., 73, 6930-6938.
[Kotani 2003] Kotani, T.; Yamamoto, T.; Yurimoto, H.; Sakai, Y.; Kato, N. Propane monooxygenase and NAD+-dependent secondary alcohol dehydrogenase in propane metabolism by Gordonia sp. strain TY-5 (2003), J. Bacteriol., 185, 7120-7128.
[Kotani 2006] Kotani, T.; Kawashima, Y.; Yurimoto, H.; Kato, N.; Sakai, Y. Gene structure and regulation of alkane monooxygenases in propane-utilizing Mycobacterium sp. TY-6 and Pseudonocardia sp. TY-7 (2006), J. Biosci. Bioeng., 102, 184-192.